MNXR177773: RXN1A0-6302.c

Reaction: Actinorhodin-Intermediate-1 = a 3,5,7,9,11,13,15-hepta-oxo-hexadecanoyl-[PKS-acp]
Mass and charge balanced.
EC numbers: 2.3.1.-

The same reaction in each source database:
- ModelSEED rxn26490 (RXN1A0-6302.c): Hepta-oxo-hexadecanoyl-ACPs = Actinorhodin-Intermediate-1
